Curated chemical-gene interactions, Comparative Toxicogenomics Database
Organism: Ovis aries

The compound results in decreased activity of protein:
- NOS3 (PMID 12489993)

The compound results in increased nitrosation of protein:
- NOS3 (PMID 11509453)

Interactions in context:
- [S-Nitroso-N-Acetylpenicillamine results in increased abundance of the compound] inhibits the reaction [Lipopolysaccharides results in increased activity of CASP3 protein] (PMID 9755104)
- [the compound co-treated with EDN1 protein] results in increased abundance of Peroxynitrous Acid (PMID 11509453)
- MT1 protein results in decreased susceptibility to the compound (PMID 16723513)
- PD 156707 inhibits the reaction [the compound results in increased nitrosation of NOS3 protein] (PMID 11509453)
- Peroxynitrous Acid affects the reaction [the compound results in decreased activity of NOS3 protein] (PMID 12489993)
- Superoxides affects the reaction [the compound results in decreased activity of NOS3 protein] (PMID 12489993)

Effects on cell and tissue processes:
- [S-Nitroso-N-Acetylpenicillamine results in increased abundance of the compound] inhibits the reaction [Lipopolysaccharides results in increased apoptotic process], in Pulmonary Artery, Endothelial Cells, Cells, Cultured (PMID 9755104)

Compound: Nitric Oxide (MeSH D009569)
